aroclor 1242
Alligator mississippiensis, Comparative Toxicogenomics Database, MeSH C027423

Interactions in context:
- aroclor 1242 inhibits the reaction [Estradiol binds to ESR1 protein] (PMID 9118873)
